MNXR121228: methionyl aminopeptidase

Reaction: L-seryl group (MNXM106009) + L-methionine (MNXM738804) = N-terminal L-methionyl-L-serine residue (MNXM163491) + H2O (WATER)
Not balanced or not checked.
EC numbers: 3.4.11.18 (methionyl aminopeptidase)

The same reaction in each source database:
- MetaCyc RXN-17876: an N-terminal-L-methionyl-L-seryl-[protein] + H2O => an N-terminal L-seryl-[protein] + L-methionine
